Simplified overview of the MAPK and PI3K pathway
Targeted Treatment Options of Recurrent Radioactive Iodine Refractory Hürthle Cell Cancer. Mehtap Derya Aydemirli, et al. Cancers (Basel). 2019 Aug;11(8):1185. PMC6721552, F3

A simplified overview of the MAPK and PI3K pathway. Activation of pathways can occur by growth factors activating the RTKs or overexpression of RTKs. Mutations in the signaling pathway, in tumor suppressor genes, and fusion RTKs, can cause constitutive activation. RTK, receptor tyrosine kinase. MAPK, mitogen-activated protein kinase. PI3K, phosphatidylinositide 3-kinase. NF1, neurofibromin 1. PTEN, phosphatase and tensin homolog. TSC1/2, tuberous sclerosis complex 1/2. mTOR, mammalian target of rapamycin. VEGFR, vascular endothelial growth factor receptor. PDGFR-α, -β, platelet-derived growth factor receptor-α, -β, FGFR-1-3.

Automatic matches of the figure's words to Homo sapiens gene names (unchecked): NF1, PTEN, TSC2, TSC1, MTOR
Automatic matches of the figure's words to Mus musculus gene names (unchecked): Nf1, ras, Pten, Tsc2, Tsc1, Mtor
